Cytochrome b (UniProt Q3S243, BMDBP01536)

Organism: Bos taurus
Type: enzyme
General function: Energy production and conversion
Specific function: Component of the ubiquinol-cytochrome c reductase complex (complex III or cytochrome b-c1 complex) that is part of the mitochondrial respiratory chain. The b-c1 complex mediates electron transfer from ubiquinol to cytochrome c. Contributes to the generation of a proton gradient across the mitochondrial membrane that is then used for ATP synthesis.

Associated metabolites:
Heme